Cdip1 (MGI:MGI:1913876)
Organism: Mus musculus
Type: Gene Ontology causal activity model

Annotated activities:
- Cdip1 acts causally upstream of or within tumor necrosis factor-mediated signaling pathway [sequence orthology: GO_REF:0000008]
- Cdip1 acts causally upstream of or within intrinsic apoptotic signaling pathway in response to DNA damage by p53 class mediator [sequence orthology: GO_REF:0000008]
- Cdip1 acts causally upstream of or within apoptotic process [sequence orthology: GO_REF:0000008]
Other statements:
- Cdip1 (located in nucleus) [sequence orthology: GO_REF:0000008]